Data on one enzyme class from the literature (BRENDA) (part 3 of 3)

pH optimum:
- 7.4 (assay at); Rattus norvegicus [Hanson 1981]
- 8 (assay at); Rattus norvegicus [Turko 2001]
- 8-8.7; Sus scrofa [Hersh 1967]
- 8.1 (assay at); Ovis aries [Sharp 1983]
- 8.1-9.1 (assay at); Sus scrofa [Tammam 2007]
- 8.5 (assay at); Sus scrofa, Rattus norvegicus [Lloyd 2001, Marcondes 2001, Bregere 2009]
- 9.1 (assay at); Helicobacter pylori, Sus scrofa, Bacillus subtilis [Corthesy-Theulaz 1997, Rochet 1994, Stols 2007]

pH range:
- 7.1-8.7 (about 50% of activity at pH 7.1, optimum at pH 8-8.7); Sus scrofa [Hersh 1967]
- 7.5-8.8 (decreasing activity with increasing pH); Sus scrofa [Kindman 1981]

Temperature optimum:
- 10 °C (assay at, all fish enzymes except Salmo gairdneri); Scyliorhinus canicula, Dicentrarchus labrax, Pleuronectes platessa, Raja clavata, Clupea harengus, Scomber scombrus [Zammit 1979]
- 21-22 °C (assay at); Sus scrofa [Tammam 2007]
- 22 °C (assay at); Sus scrofa [Rochet 1994]
- 25 °C (assay at); Gallus gallus, Mus musculus, Rattus norvegicus, Oryctolagus cuniculus, Oncorhynchus mykiss, Columba livia, Lacerta viridis, Sus scrofa [Zammit 1979, Hersh 1967, Kindman 1981, Fenselau 1974c]
- 30 °C (assay at); Sus scrofa, Ovis aries, Bacillus subtilis, Rattus norvegicus [Edwards 1973, Sharp 1978, Sharp 1983, Lloyd 2001, Stols 2007, Bregere 2009]
- 37 °C (assay at); Mus musculus, Rattus norvegicus [Haney 1984]

Temperature range:
- 30 °C (59.7% residual SCOT activity of R268H mutant enzyme); Homo sapiens [Fukao 2007]
- 30-40 °C (100% SCOT activity of wild-type enzyme); Homo sapiens [Fukao 2007]
- 37 °C (34% residual SCOT activity of R268H mutant enzyme); Homo sapiens [Fukao 2007]
- 40 °C (4% residual SCOT activity of R268H mutant enzyme, the R268H mutant protein has temperature-sensitive instability and dramatically reduces residual SCOT activity to 4% wild-type in 40°C expression so that the R268H mutation is a disease-causing mutation in GS10 and GS11 a SCOT-deficient sibling case from South Africa); Homo sapiens [Fukao 2007]

pI:
- 4.8 (pH gradient pH 3.5-10 or pH 7-10 in glycerol gradient, brain enzyme); Sus scrofa [Sharp 1978]
- 5.5 (pH gradient pH 3.5-10 or pH 7-10 in glycerol gradient, heart and kidney enzyme); Sus scrofa [Sharp 1978]
- 5.7 (4 isozymes with pI: 5.7, 5.9, 6.2 and 6.5); Sus scrofa [White 1976]
- 5.9 (4 isozymes with pI: 5.7, 5.9, 6.2 and 6.5); Sus scrofa [White 1976]
- 6.2 (4 isozymes with pI: 5.7, 5.9, 6.2 and 6.5); Sus scrofa [White 1976]
- 6.3-6.8 (pH gradient pH 3.5-10 or pH 7-10 in glycerol gradient, brain enzyme); Ovis aries [Sharp 1978]
- 6.5 (4 isozymes with pI: 5.7, 5.9, 6.2 and 6.5); Sus scrofa [White 1976]
- 6.8 (heart enzyme, pH gradient 7-9); Rattus norvegicus [Fenselau 1974a]
- 7 (isoelectric focusing); Rattus norvegicus [Bregere 2009]
- 7.6 (kidney, brain, muscle and liver enzyme, pH gradient 7-9); Rattus norvegicus [Fenselau 1974a]
- 8.2 (pH gradient pH 3.5-10 or pH 7-10 in glycerol gradient, heart enzyme); Ovis aries [Sharp 1978]
- 8.4 (pH gradient pH 3.5-10 or pH 7-10 in glycerol gradient, purified kidney enzyme); Ovis aries [Sharp 1978]
- 8.7 (pH gradient pH 3.5-10 or pH 7-10 in glycerol gradient, purified kidney enzyme); Ovis aries [Sharp 1978]
- 9 (pH gradient pH 3.5-10 or pH 7-10 in glycerol gradient, enzyme in kidney extract); Ovis aries [Sharp 1978]
- 9.24 (calculated from nucleotide sequence); Mus musculus [Koga 2000]

pH stability:
- 10.7 (slow loss of activity at 25°C); Sus scrofa [Hersh 1967]
- 3.1 (below, 1 min at 25°C, inactivation); Sus scrofa [Hersh 1967]
- 5 (slow loss of activity at 25°C); Sus scrofa [Hersh 1967]

Thermal stability:
- 25 °C (1 min, inactivation at pH-values below pH 3.1 or in 0.1 M NaOH, slow loss of activity at pH 5 and pH 10.7); Sus scrofa [Hersh 1967]
- 42 °C (incubation of wild type at 42°C for 10 min does not affect enzyme activity, incubation of mutant T435N at 42°C for 10 min reduces enzyme activity to 50%); Homo sapiens [Fukao 2004]
- 55 °C (incubation of wild type at 55°C for 10 min reduces enzyme activity to 20%, incubation of T435N at 55°C results in more rapid inactivation of enzyme activity (below 10% in a 4-min incubation)); Homo sapiens [Fukao 2004]

Stability:
- An analysis of the three-dimensional structure of SCOT shows that the R268H mutation is expected to break a conserved salt bridge between R268 and D52, which would be expected to lead to decreased stability of the protein.; Homo sapiens [Fukao 2007]
- degradation of 3-oxo acid CoA-transferase in glioma and neuroblastoma cells; Mus musculus, Rattus norvegicus [Haney 1984]
- deoxycholate does not stabilize; Rattus norvegicus [Fenselau 1974a]
- enzyme is only soluble under denaturating conditions; Homo sapiens [Song 1997]
- enzyme is susceptible to proteolytic cleavage to produce a nicked but active enzyme, PMSF and EDTA protect; Sus scrofa [Lin 1992]

Storage:
- -20°C, 1.4 mg protein/ml, 0.02 M potassium phosphate buffer, pH 7.4, t1/2: 9 months; Sus scrofa [Hersh 1967]
- -20°C, at least 1 month; Sus scrofa, Ovis aries [Sharp 1978]
- frozen, less than 10% loss of activity within 2 months; Rattus norvegicus [Fenselau 1975]
- frozen, partially purified preparation in phosphate solution, less than 10% loss of activity within 1-2 weeks; Rattus norvegicus [Fenselau 1974c]
- storage as ammonium sulfate suspension leads to rapid loss of activity; Ovis aries [Sharp 1978]

Crystal structure:
- 14°C, hanging drop vapor diffusion, structure determination with X-ray crystallography; Sus scrofa [Tammam 2007]
- hanging drop vapor diffusion method, using 20% (w/v) PEG 3350 and 100 mM Tris-HCl (pH8.5); Sus scrofa [Fraser 2010]
- hanging drop vapor diffusion method, using 75 mM Tris-HCl pH 8.0, 20% (w/v) PEG 3350 or PEG 4000; Sus scrofa [Coker 2010]
- orthothrombic crystal form; Sus scrofa [Coros 2004]
- purified recombinant C28S and C28A mutants, hanging drop vapour diffusion method, enzyme in 0.125-0.5 M KCl, 0.5 mM benzamidine, 0.2 mM EDTA, 20 mM 2-mercaptoethanol, and 5 mM Tris-HCl, pH 8.0, the precipitant solution contains 14-22% polyethylene glycol 2000, 0.1 M Tris-HCl, pH 8.0, and 10-15% glycerol, X-ray diffraction structure determination and analysis at 2.0-2.05 A resolution; Sus scrofa [Tammam 2007]
- purified recombinant ScoA and ScoB, sitting drop vapour diffusion method, 69 mg/ml protein in 20 mM Hepes, pH 8.0, 200 mM NaCl and 1 mM DTT, mixing with reservoir solution containing 100 mM Tris, pH 8.5, 200 mM MgCl2, and 20% PEG 8000, at 16°C, X-ray diffraction structure determination and analysis at 2.89 A resolution; Bacillus subtilis [Stols 2007]
- sitting drop vapor diffusion method, using 0.2 M lithium sulfate, 0.1 M bis-Tris pH 5.5, 25% (w/v) PEG 3350; Drosophila melanogaster [Zhang 2013]
- sitting drop vapor diffusion method, using 0.20 M sodium chloride, 0.1 M Tris pH 9.0 and 25% (w/v) polyethylene glycol 3350; Homo sapiens [Shafqat 2013]

Cloning:
- cDNA clone of mature mitochondrial and cytoplasmic precursor to mitochondrial enzyme; Sus scrofa [Lin 1992]
- cDNA from patient with SCOT deficiency; Homo sapiens [Song 1998]
- expressed in Escherichia coli; Drosophila melanogaster [Zhang 2013]
- expressed in Escherichia coli BL21(DE3) cells; Sus scrofa, Homo sapiens [Fraser 2010, Shafqat 2013]
- expressed in INS-1832/13 cells; Rattus norvegicus [Hasan 2010]
- expressed in SCOT-deficient fibroblasts of GS01; Homo sapiens [Fukao 2011]
- expression in Escherichia coli BL21-DE3; Sus scrofa [Tammam 2007]
- expression in SCOT-deficient SV 40-transformed fibroblasts; Homo sapiens [Fukao 2004]
- expression of wild-type and mutant enzymes in Escherichia coli strain BL21(DE3); Sus scrofa [Tammam 2007]
- gene OXCT1 , transient overexpression of OXCT1 in SK-OV-3 OC cells, the level of OXCT1 expresxadsion is increased to 161.5fold in OXCT1-transfected cells; Homo sapiens [Yang 2018]
- gene SCOT, DNA and amino acid sequence determination and analysis, mutant sequence analysis, overview; Homo sapiens [Yamada 2007]
- genes scoA and scoB, encoding subunits of the heteromeric enzyme ScoAB, separate expression of the ScoAB subunits His-tagged ScoA and S-tagged ScoB; Bacillus subtilis [Stols 2007]
- N-terminal and C-terminal domain; Sus scrofa [Rochet 1997]
- two subunits A and B, both subunits are necessary for enzyme activity; Helicobacter pylori [Corthesy-Theulaz 1997]

Purification:
- 4 isozymes, separable by isoelectric focusing; Sus scrofa [White 1976]
- as described in literature; Sus scrofa [Tammam 2007]
- BioSep-SEC-S 3000 gel filtration; Rattus norvegicus [Bregere 2009]
- gel filtration; Rattus norvegicus [Rebrin 2007]
- HisTrap column chromatography, and Superdex 200 gel filtration; Homo sapiens [Shafqat 2013]
- homogeneity; Rattus norvegicus [Fenselau 1974a]
- N-terminal and C-terminal domain, a mixture of the domains is only active when domains are isolated in the presence of 2-mercaptoethanol; Sus scrofa [Rochet 1997]
- native enzyme from mitochondria by chromatofocusing and gel filtration to over 75% purity; Rattus norvegicus [Bregere 2009]
- native enzyme from mitochondria by chromatofocusing and gel filtration to over 85% purity; Rattus norvegicus [Bregere 2008]
- Ni-NTA agarose column chromatography and Ultrogel AcA 44 column chromatography; Sus scrofa [Fraser 2010]
- Ni-NTA column chromatography and Superdex 200 gel filtration; Drosophila melanogaster [Zhang 2013]
- partial; Sus scrofa, Rattus norvegicus [Hersh 1967, Fenselau 1975, Fenselau 1974c]
- recombinant ScoA and ScoB by metal affinity chromatography and gel filtration; Bacillus subtilis [Stols 2007]
- recombinant wild-type and mutant enzymes from Escherichia coli strain BL21(DE3) to homogeneity; Sus scrofa [Tammam 2007]
- two subunits A and B, both subunits are necessary for enzyme activity; Helicobacter pylori [Corthesy-Theulaz 1997]

Renaturation:
- intact hydrophilic peptide which links the 2 domains is essential for the recovery of activity observed upon refolding of the denatured enzyme in vitro; Sus scrofa [Rochet 1997]

Application:
- medicine (Succinyl-CoA:3-ketoacid CoA transferase deficiency causes episodic ketoacidosis); Homo sapiens [Fukao 2007]
- medicine (dietary manipulation using ketone bodies in accordance with SCOT expression may be a novel therapeutic strategy for neuroblastoma); Homo sapiens [Skinner 2009]
- medicine (hereditary SCOT deficiency is one cause of ketoacidosis); Sus scrofa, Homo sapiens [Tammam 2007, Orii 2008]
- medicine (patients homozygous for T435N mutation of SCOT do not show permanent ketosis); Homo sapiens [Fukao 2004]

Enzyme: EC 2.8.3.5: 3-oxoacid CoA-transferase.
Names used:
- 3-ketoacid CoA-transferase; Rattus norvegicus [El Midaoui 2005]
- 3-oxoacid CoA transferase 1; Homo sapiens [Shafqat 2013, Yang 2018]
- CoA transferase; Sus scrofa [Coros 2004]
- OXCT1; Homo sapiens [Fukao 2011, Shafqat 2013, Yang 2018]
- OXCT1 encodes 3-oxoacid-coenzyme A transferase 1; Homo sapiens [Yang 2018]
- ScoA (subunit); Burkholderia pseudomallei [Chutoam 2013]
- ScoAB; Bacillus subtilis [Stols 2007]
- SCOT; Sus scrofa, Rattus norvegicus, Homo sapiens, Drosophila melanogaster, Mus musculus, Burkholderia pseudomallei [Coros 2004, Ohnuki 2005, Fukao 2004, Tammam 2007, Yamada 2007, Rebrin 2007, Fukao 2007, Orii 2008, MacDonald 2009, Bregere 2009, Skinner 2009, Bregere 2008, Coker 2010, Hasan 2010, Fraser 2010, Fukao 2011, Zhang 2013, Cong 2013, Shafqat 2013, Chutoam 2013]
- SCOT1; Rattus norvegicus [Rebrin 2007]
- succinyl-CoA: 3-ketoacid-coenzyme A transferase; Burkholderia pseudomallei [Chutoam 2013]
- succinyl-CoA:3-ketoacid CoA transferase; Sus scrofa, Homo sapiens, Rattus norvegicus, Drosophila melanogaster [Coros 2004, Fukao 2004, Yamada 2007, Orii 2008, Bregere 2009, Fukao 2011, Zhang 2013, Shafqat 2013]
- succinyl-CoA:3-ketoacid coenzyme A transferase; Sus scrofa, Rattus norvegicus, Homo sapiens [Tammam 2007, Rebrin 2007, Fukao 2007]
- succinyl-CoA:3-ketoacid coenzyme A transferase-1; Mus musculus [Cong 2013]
- succinyl-CoA:3-ketoacid transferase; Rattus norvegicus [Bregere 2008]
- succinyl-CoA:3-ketoacid-CoA transferase; Homo sapiens, Rattus norvegicus [MacDonald 2009, Hasan 2010]
- succinyl-CoA:3-oxoacid CoA transferase; Rattus norvegicus, Sus scrofa [Bregere 2008, Fraser 2010]
- succinyl-CoA:3-oxoacid CoA-transferase; Rattus norvegicus [Ohnuki 2005]
- succinyl-CoA:3-oxoacid coenzyme A transferase; Sus scrofa [Coker 2010]
- succinyl-CoA:acetoacetate coenzyme A transferase; Bacillus subtilis [Stols 2007]
- succinyl-coenzyme A:3-oxoacid coenzyme A transferase; Homo sapiens [Skinner 2009]

References:
[Zammit 1979] Zammit, V.A.; Beis, A.; Newsholme, E.A. The role of 3-oxo acid-CoA transferase in the regulation of ketogenesis in the liver (1979), FEBS Lett., 103, 212-215.
[Hersh 1967] Hersh, L.B.; Jencks, W.P. Coenzyme A transferase. Kinetics and exchange reactions (1967), J. Biol. Chem., 242, 3468-3480.
[Edwards 1973] Edwards, M.R.; Singh, M.; Tubbs, P.K. A simple purification of acetoacetate-succinate CoA-transferase using substrate elution chromatography (1973), FEBS Lett., 37, 155-158.
[White 1976] White, H.; Jencks, W.P. Properties of succinyl-CoA:3-ketoacid coenzyme A transferase (1976), J. Biol. Chem., 251, 1708-1711.
[Kindman 1981] Kindman, L.A.; Jencks, W.P. Modification and inactivation of CoA transferase by 2-nitro-5-(thiocyanato)benzoate (1981), Biochemistry, 20, 5183-5187.
[Lin 1992] Lin, T.; Bridger, W.A. Sequence of a cDNA clone encoding pig heart mitochondrial CoA transferase (1992), J. Biol. Chem., 267, 975-978.
[Fenselau 1974a] Fenselau, A.; Wallis, K. Comparative studies on 3-oxo acid coenzyme A transferase from various rat tissues (1974), Biochem. J., 142, 619-627.
[Fenselau 1975] Fenselau, A.; Wallis, K. Ping-pong chromatography. A novel purification of CoA-transferase (1975), Biochem. Biophys. Res. Commun., 62, 350-356.
[Hanson 1981] Hanson, P.J.; Carrington, J.M. Activity of 3-oxo acid CoA-transferase, D-3-hydroxybutyrate dehydrogenase, hexokinase and carnitine palmitoyltransferase in the stomach and small and large intestine of the rat (1981), Biochem. J., 200, 349-355.
[Haney 1984] Haney, P.M.; Bolinger, L.; Raefsky, C.; Patel, M.S. Turnover of succinyl-CoA:3-oxoacid CoA-transferase in glioma and neuroblastoma cells. Specific influence of acetoacetate in neuroblastoma cells (1984), Biochem. J., 224, 67-74.
[Fenselau 1974c] Fenselau, A.; Wallis, K. Substrate specificity and mechanism of action of acetoacetate coenzyme A transferase from rat heart (1974), Biochemistry, 13, 3884-3889.
[Sharp 1978] Sharp, J.A.; Edwards, M.R. Purification and properties of succinyl-coenzyme A-3-oxo acid coenzyme A-transferase from sheep kidney (1978), Biochem. J., 173, 759-765.
[Sharp 1983] Sharp, J.A.; Edwards, M.R. Initial-velocity kinetics of succinoyl-coenzyme A-3-oxo acid coenzyme A-transferase from sheep kidney (1983), Biochem. J., 213, 179-185.
[Corthesy-Theulaz 1997] Corthesy-Theulaz, I.E.; Bergonzelli, G.E.; Henry, H.; Bachmann, D.; Schorderet, D.F.; Blum, A.L.; Ornston, L.N. Cloning and characterization of Helicobacter pylori succinyl CoA:acetoacetate CoA-transferase, a novel prokaryotic member of the CoA-transferase family (1997), J. Biol. Chem., 272, 25659-25667.
[Koga 2000] Koga, M.; Tanaka, H.; Yomogida, K.; Nozaki, M.; Tsuchida, J.; Ohta, H.; Nakamura, Y.; Masai, K.; Yoshimura, Y.; Yamanaka, M.; Iguchi, N.; Nojima, H.; Matsumiya, K.; Okuyama, A.; Nishimune, Y. Isolation and characterization of a haploid germ cell-specific novel complementary deoxyribonucleic acid; testis-specific homologue of succinyl CoA:3-Oxo acid CoA transferase (2000), Biol. Reprod., 63, 1601-1609.
[Lloyd 2001] Lloyd, A.J.; Shoolingin-Jordan, P.M. dimeric pig heart succinate-coenzyme A transferase zses only one subunit to support catalysis (2001), Biochemistry, 40, 2455-2467.
[Marcondes 2001] Marcondes, S.; Turko, I.V.; Murad, F. Nitration of succinyl-CoA:3-oxoacid CoA-transferase in rats after endotoxin administration (2001), Proc. Natl. Acad. Sci. USA, 98, 7146-7151.
[Rochet 1994] Rochet, J.C.; Bridger, W.A. Identification of glutamate 344 as the catalytic residue in the active site of pig heart CoA transferase (1994), Protein Sci., 3, 975-981.
[Rochet 1997] Rochet, J.C.; Oikawa, K.; Hicks, L.D.; Kay, C.M.; Bridger, W.A.; Wolodko, W.T. Productive interactions between the two domains of pig heart CoA transferase during folding and assembly (1997), Biochemistry, 36, 8807-8820.
[Song 1997] Song, X.Q.; Fukao, T.; Mitchell, G.A.; Kassovska-Bratinova, S.; Ugarte, M.; Wanders, R.J.; Hirayama, K.; Shintaku, H.; Churchill, P.; Watanabe, H.; Orii, T.; Kondo, N. Succinyl-CoA:3-ketoacid coenzyme A transferase (SCOT): development of an antibody to human SCOT and diagnostic use in hereditary SCOT deficiency (1997), Biochim. Biophys. Acta, 1360, 151-156.
[Song 1998] Song, X.Q.; Fukao, T.; Watanabe, H.; Shintaku, H.; Hirayama, K.; Kassovska-Bratinova, S.; Kondo, N.; Mitchell, G.A. Succinyl-CoA:3-ketoacid CoA transferase (SCOT) deficiency: two pathogenic mutations, V133E and C456F, in Japanese siblings (1998), Hum. Mutat., 12, 83-88.
[Turko 2001] Turko, I.V.; Marcondes, S.; Murad, F. Diabetes-associated nitration of tyrosine and inactivation of succinyl-CoA:3-oxoacid CoA-transferase (2001), Am. J. Physiol., 281, H2289-H2294.
[Coros 2004] Coros, A.M.; Swenson, L.; Wolodko, W.T.; Fraser, M.E. Structure of the CoA transferase from pig heart to 1.7 A resolution (2004), ACTA CRYSTALLOGR. SECT. D, 60, 1717-1725.
[El Midaoui 2005] El Midaoui, A.; Chiasson, J.L.; Tancrede, G.; Nadeau, A. Physical training reverses defect in 3-ketoacid CoA-transferase activity in skeletal muscle of diabetic rats (2005), Am. J. Physiol., 288, E748-752.
[Ohnuki 2005] Ohnuki, M.; Takahashi, N.; Yamasaki, M.; Fukui, T. Different localization in rat brain of the novel cytosolic ketone body-utilizing enzyme, acetoacetyl-CoA synthetase, as compared to succinyl-CoA:3-oxoacid CoA-transferase (2005), Biochim. Biophys. Acta, 1729, 147-153.
[Fukao 2004] Fukao, T.; Shintaku, H.; Kusubae, R.; Zhang, G.X.; Nakamura, K.; Kondo, M.; Kondo, N. Patients homozygous for the T435N mutation of succinyl-CoA:3-ketoacid CoA Transferase (SCOT) do not show permanent ketosis (2004), Pediatr. Res., 56, 858-863.
[Tammam 2007] Tammam, S.D.; Rochet, J.C.; Fraser, M.E. Identification of the cysteine residue exposed by the conformational change in pig heart succinyl-CoA:3-ketoacid coenzyme A transferase on binding coenzyme A (2007), Biochemistry, 46, 10852-10863.
[Yamada 2007] Yamada, K.; Fukao, T.; Zhang, G.; Sakurai, S.; Ruiter, J.P.; Wanders, R.J.; Kondo, N. Single-base substitution at the last nucleotide of exon 6 (c.671G>A), resulting in the skipping of exon 6, and exons 6 and 7 in human succinyl-CoA:3-ketoacid CoA transferase (SCOT) gene (2007), Mol. Genet. Metab., 90, 291-297.
[Stols 2007] Stols, L.; Zhou, M.; Eschenfeldt, W.H.; Millard, C.S.; Abdullah, J.; Collart, F.R.; Kim, Y.; Donnelly, M.I. New vectors for co-expression of proteins: structure of Bacillus subtilis ScoAB obtained by high-throughput protocols (2007), Protein Expr. Purif., 53, 396-403.
[Rebrin 2007] Rebrin, I.; Bregere, C.; Kamzalov, S.; Gallaher, T.K.; Sohal, R.S. Nitration of tryptophan 372 in succinyl-CoA:3-ketoacid CoA transferase during aging in rat heart mitochondria (2007), Biochemistry, 46, 10130-10144.
[Fukao 2007] Fukao, T.; Kursula, P.; Owen, E.P.; Kondo, N. Identification and characterization of a temperature-sensitive R268H mutation in the human succinyl-CoA:3-ketoacid CoA transferase (SCOT) gene (2007), Mol. Genet. Metab., 92, 216-221.
[Orii 2008] Orii, K.E.; Fukao, T.; Song, X.Q.; Mitchell, G.A.; Kondo, N. Liver-specific silencing of the human gene encoding succinyl-CoA: 3-ketoacid CoA transferase (2008), Tohoku J. Exp. Med., 215, 227-236.
[MacDonald 2009] MacDonald, M.J.; Longacre, M.J.; Langberg, E.C.; Tibell, A.; Kendrick, M.A.; Fukao, T.; Ostenson, C.G. Decreased levels of metabolic enzymes in pancreatic islets of patients with type 2 diabetes (2009), Diabetologia, 52, 1087-1091.
[Bregere 2009] Bregere, C.; Rebrin, I.; Gallaher, T.K.; Sohal, R.S. Effects of age and calorie restriction on tryptophan nitration, protein content, and activity of succinyl-CoA:3-ketoacid CoA transferase in rat kidney mitochondria (2009), Free Radic. Biol. Med., 48, 609-618.
[Skinner 2009] Skinner, R.; Trujillo, A.; Ma, X.; Beierle, E. Ketone bodies inhibit the viability of human neuroblastoma cells (2009), J. Pediatr. Surg., 44, 212-216.
[Bregere 2008] Bregere, C.; Rebrin, I.; Sohal, R.S. Detection and characterization of in vivo nitration and oxidation of tryptophan residues in proteins (2008), Methods Enzymol., 441, 339-349.
[Coker 2010] Coker, S.F.; Lloyd, A.J.; Mitchell, E.; Lewis, G.R.; Coker, A.R.; Shoolingin-Jordan, P.M. The high-resolution structure of pig heart succinyl-CoA:3-oxoacid coenzyme A transferase (2010), Acta Crystallogr. Sect. D, 66, 797-805.
[Hasan 2010] Hasan, N.M.; Longacre, M.J.; Seed Ahmed, M.; Kendrick, M.A.; Gu, H.; Ostenson, C.G.; Fukao, T.; MacDonald, M.J. Lower succinyl-CoA:3-ketoacid-CoA transferase (SCOT) and ATP citrate lyase in pancreatic islets of a rat model of type 2 diabetes: knockdown of SCOT inhibits insulin release in rat insulinoma cells (2010), Arch. Biochem. Biophys., 499, 62-68.
[Fraser 2010] Fraser, M.E.; Hayakawa, K.; Brown, W.D. Catalytic role of the conformational change in succinyl-CoA:3-oxoacid CoA transferase on binding CoA (2010), Biochemistry, 49, 10319-10328.
[Fukao 2011] Fukao, T.; Sass, J.O.; Kursula, P.; Thimm, E.; Wendel, U.; Ficicioglu, C.; Monastiri, K.; Guffon, N.; Bari?, I.; Zabot, M.T.; Kondo, N. Clinical and molecular characterization of five patients with succinyl-CoA:3-ketoacid CoA transferase (SCOT) deficiency (2011), Biochim. Biophys. Acta, 1812, 619-624.
[Zhang 2013] Zhang, M.; Xu, H.Y.; Wang, Y.C.; Shi, Z.B.; Zhang, N.N. Structure of succinyl-CoA:3-ketoacid CoA transferase from Drosophila melanogaster (2013), Acta Crystallogr. Sect. F, 69, 1089-1093.
[Cong 2013] Cong, W.; Ma, W.; Zhao, T.; Zhu, Z.; Wang, Y.; Tan, Y.; Li, X.; Jin, L.; Cai, L. Metallothionein prevents diabetes-induced cardiac pathological changes, likely via the inhibition of succinyl-CoA:3-ketoacid coenzyme A transferase-1 nitration at Trp(374) (2013), Am. J. Physiol. Endocrinol. Metab., 304, E826-E835.
[Shafqat 2013] Shafqat, N.; Kavanagh, K.L.; Sass, J.O.; Christensen, E.; Fukao, T.; Lee, W.H.; Oppermann, U.; Yue, W.W. A structural mapping of mutations causing succinyl-CoA:3-ketoacid CoA transferase (SCOT) deficiency (2013), J. Inherit. Metab. Dis., 36, 983-987.
[Chutoam 2013] Chutoam, P.; Charoensawan, V.; Wongtrakoongate, P.; Kum-Arth, A.; Buphamalai, P.; Tungpradabkul, S. RpoS and oxidative stress conditions regulate succinyl-CoA: 3-ketoacid-coenzyme A transferase (SCOT) expression in Burkholderia pseudomallei (2013), Microbiol. Immunol., 57, 605-615.
[Yang 2018] Yang, S.D.; Ahn, S.H.; Kim, J.I. 3-Oxoacid CoA transferase 1 as a therapeutic target gene for cisplatin-resistant ovarian cancer (2018), Oncol. Lett., 15, 2611-2618 .